FGD2 (FYVE, RhoGEF and PH domain containing 2)
Signalling relations curated in SPIKE. Organism: Homo sapiens.

- Upstream: MYC inhibits (-) FGD2 by transcription regulation. MYC putative target genes [Zeller 2006, PMID 17093053]
- Interacts with: RNPS1 (Y2H) [PMID 17145710]